Pathogenic Mechanisms of Fusobacterium nucleatum on Oral Epithelial Cells
Pathogenic Mechanisms of Fusobacterium nucleatum on Oral Epithelial Cells. Sabine Groeger, et al. Front Oral Health. 2022;3:831607. PMC9037381, F3

Different pathways of interaction of F. nucleatum with epithelial cells. (1), FadA binding to E-cadherin activates β-catenin signaling, leads to cell proliferation, oncogenic, and inflammatory responses. (2), FAD-I can induce hBD2 expression via both TLR-1/2 and TLR-2/6. LPS and cell extracts of F. nucleatum can also increase production of inflammatory cytokines and chemokines. (3), F. nucleatum binds to CD46 which results in the overexpression of MMP-9. (4), F. nucleatum triggers the expression of MMP-9 and MMP-13 over the p38 signaling pathway, which causes invasion into the epithelial cell. Activation of the extraregular regulated protein kinases (ERK) signaling pathway augments the pro-inflammatory cytokine IL-1α levels. F. nucleatum infection-triggered inflammatory response activates the NLRP3 inflammasome, which is enhanced by NLRX1. (5), Stimulation by F. nucleatum leads to upregulation of ADAM8 expression which is involved in inflammation and essential for osteoclastogenesis. LPS, Lipopolysaccharides; Fad-I, Fusobacterium-associated defensing inducer; FadA, Fusobacterial adhesion; NLRP, Nucleotide-binding oligomerization domain-like repeat protein; NLRX, Nucleotide-binding domain and leucine-rich-repeat-containing family member X; ADAM8, A disintegrin and metalloproteinase 8; ASC, Apoptosis-associated speck-like protein containing a carboxy-terminal CARD; MMPs, Matrix metalloproteinase.

Candidate Homo sapiens genes, from OCR of the figure and alias matching: CDH1, CTNNB1, IL1A, CD46, MMP9, MMP13, NLRP10, NLRX1, NLRP3, HMGB1, ADAM8
